Glycogen degradation in Salmonella choleraesuis (strain SC-B67)

Class: Glycan degradation

Member: Glycogen debranching enzyme, gene glgX (SCH_3467), UniProt Q57IT9, EC 3.2.1.196
  Hydrolysis of (1->6)-alpha-D-glucosidic linkages to branches with degrees of polymerization of three or four glucose residues in limit dextrin.
  Evidence for the pathway: by sequence model
